Organism: Dictyoglomus turgidum (strain DSM 6724 / Z-1310)

Member: Pyridoxal 5'-phosphate synthase subunit PdxS, gene pdxS (Dtur_1484), UniProt B8E121, EC 4.3.3.6
  aldehydo-D-ribose 5-phosphate + D-glyceraldehyde 3-phosphate + L-glutamine = pyridoxal 5'-phosphate + L-glutamate + phosphate + 3 H2O + H(+) [RHEA:31507]
  Function: Catalyzes the formation of pyridoxal 5'-phosphate from ribose 5-phosphate (RBP), glyceraldehyde 3-phosphate (G3P) and ammonia. The ammonia is provided by the PdxT subunit. Can also use ribulose 5-phosphate and dihydroxyacetone phosphate as substrates, resulting from enzyme-catalyzed isomerization of RBP and G3P, respectively.
  Evidence for the pathway: by sequence model
Member: Pyridoxal 5'-phosphate synthase subunit PdxT, gene pdxT (Dtur_1483), UniProt B8E120, EC 4.3.3.6, 3.5.1.2
  aldehydo-D-ribose 5-phosphate + D-glyceraldehyde 3-phosphate + L-glutamine = pyridoxal 5'-phosphate + L-glutamate + phosphate + 3 H2O + H(+) [RHEA:31507]
  L-glutamine + H2O = L-glutamate + NH4(+) [RHEA:15889]
  Function: Catalyzes the hydrolysis of glutamine to glutamate and ammonia as part of the biosynthesis of pyridoxal 5'-phosphate. The resulting ammonia molecule is channeled to the active site of PdxS.
  Evidence for the pathway: by sequence model

Pathway: pyridoxal 5'-phosphate biosynthesis (cofactor biosynthesis) in Dictyoglomus turgidum (strain DSM 6724 / Z-1310).
